Reaction: ammonia:NADP+ oxidoreductase
KEGG reaction R00789

Equation
Ammonia + 3 NADP+ + 2 H2O <=> Nitrite + 3 NADPH + 3 H+

Compounds
- H2O (C00001, H2O)
- NADPH (C00005, C21H30N7O17P3)
- NADP+ (C00006, C21H29N7O17P3)
- Ammonia (C00014, NH3)
- H+ (C00080, H)
- Nitrite (C00088, HNO2)

Substrate-product pairs
- NADPH / NADP+ (RC00001)
- Ammonia / Nitrite (RC00176)

Pathways
- Nitrogen metabolism (map00910)
- Metabolic pathways (map01100)
- Microbial metabolism in diverse environments (map01120)

Modules
- Dissimilatory nitrate reduction, nitrate => ammonia (M00530)
- Assimilatory nitrate reduction, nitrate => ammonia (M00531)

Enzymes
- nitrite reductase [NAD(P)H] (EC 1.7.1.4)

Orthologs
- nitrite reductase [NAD(P)H] (nasB, K00361)
- nitrite reductase (NAD(P)H) (NIT-6, K17877)
- nitrite reductase [NAD(P)H] small subunit (nasE, K26138)
- nitrite reductase [NAD(P)H] large subunit (nasD, nasB, K26139)

Comment
- NADH (see R00787)
- NH3 + H2O <=> NH4OH

Cross-references
- RHEA: 24635
